KdpFABC potassium import complex
Organism: Escherichia coli K-12
Complex Portal accession: CPX-3564
Assembly: Heterotetramer

A potassium pump that maintains intracellular homeostasis as well as cell shape and turgor under conditions where potassium is limiting. The complex exhibits high selectivity and binding-affinity (Kd = 2uM)4 and is able to maintain cytoplasmic K+ concentrations against gradients up to 10,000-fold. Mutagenesis has been used to establish that K+ is transported through KdpA and that the energy of ATP is harnessed by KdpB. During catalysis, the KdpFABC complex cycles between two main conformational states, each of which comprises different structural properties together with different binding affinities for both ATP and the transport substrate.

Properties: KdpA binds the K+ ion in the middle of the membrane. KdpB has a transmembrane domain and three cytoplasmic domains responsible for nucleotide binding, phosphoenzyme formation and dephosphorylation. The catalytic chaperone KdpC and KdpF both have a single transmembrane helix and the soluble domain of KdpC is periplasmic.

Gene Ontology: plasma membrane (GO:0005886); potassium:proton antiporter complex (GO:1903103); potassium-transporting ATPase activity (GO:0008556); potassium ion transport (GO:0006813); ATP binding (GO:0005524)

Components:
1. kdpA (Potassium-transporting ATPase potassium-binding subunit, UniProt P03959), 1 copy
2. kdpB (Potassium-transporting ATPase ATP-binding subunit, UniProt P03960), 1 copy
3. kdpC (Potassium-transporting ATPase KdpC subunit, UniProt P03961), 1 copy
4. kdpF (Potassium-transporting ATPase KdpF subunit, UniProt P36937), 1 copy

EC: 3.6.3.12
PDB structures: 7zrk, 7bgy, 7lc3, 6hra, 6hrb, 7lc6, 7zrd, 7nnl, 7bh2, 7bh1, 7zre, 7zrm, 7zrh, 7nnp, 5mrw, 7zrg, 7zrj, 7zri, 7zrl
EMDB maps: EMD-12184, EMD-14917, EMD-23269, EMD-14911, EMD-12478, EMD-12186, EMD-12185, EMD-14912, EMD-14919, EMD-14914, EMD-12482, EMD-23268, EMD-14916, EMD-14915, EMD-14913
Evidence: physical interaction evidence used in manual assertion (ECO:0000353); intact:EBI-20568458
References: PMID 34272288, PMID 21684627